glutaryl-[acp]-methyl-ester:malonyl-[acyl-carrier protein] C-acyltransferase (decarboxylating)
KEGG reaction R10119

[Equation]
Glutaryl-[acp] methyl ester + Malonyl-[acyl-carrier protein] <=> 3-Ketopimeloyl-[acp] methyl ester + CO2 + Acyl-carrier protein

[Compounds]
CO2 (C00011, CO2)
Acyl-carrier protein (C00229, HSR)
Malonyl-[acyl-carrier protein] (C01209, C3H3O3SR)
Glutaryl-[acp] methyl ester (C20375, C6H9O3SR)
3-Ketopimeloyl-[acp] methyl ester (C20376, C8H11O4SR)

[Substrate-product pairs]
Acyl-carrier protein / Glutaryl-[acp] methyl ester (RC00039)
Glutaryl-[acp] methyl ester / 3-Ketopimeloyl-[acp] methyl ester (RC02728)
Malonyl-[acyl-carrier protein] / 3-Ketopimeloyl-[acp] methyl ester (RC02888)

[Pathways]
Biotin metabolism (map00780)
Metabolic pathways (map01100)
Biosynthesis of cofactors (map01240)

[Modules]
Pimeloyl-ACP biosynthesis, BioC-BioH pathway, malonyl-ACP => pimeloyl-ACP (M00572)

[Enzymes]
beta-ketoacyl-[acyl-carrier-protein] synthase II (EC 2.3.1.179)
beta-ketoacyl-[acyl-carrier-protein] synthase I (EC 2.3.1.41)

[Orthologs]
3-oxoacyl-[acyl-carrier-protein] synthase I (fabB, K00647): E. coli fabB
3-oxoacyl-[acyl-carrier-protein] synthase II (fabF, OXSM, K09458): human OXSM; budding yeast CEM1; Arabidopsis FAB1, AT2G04540, KASI; E. coli fabF
